ACOT12, acyl-CoA thioesterase 12 (Macaca mulatta)

Lipid-related gene in the LIPID MAPS Proteome Database (LMP013704). Gene ID 711665. UniProt F7BF21.

Alternate names: acyl-CoA thioesterase 12;
Map Location: chromosome:6
Similarity: Contains START domain.
KEGG pathways: Pyruvate metabolism
GO function: ATP binding (IEA); acetyl-CoA hydrolase activity (IEA); lipid binding (IEA)
GO process: acetyl-CoA metabolic process (IEA)
Domains: HotDog domain; START-like domain; START_lipid-bd_dom; Thioesterase superfamily